EYA3: pathway-derived functional interactions
Reactome functional interaction network. Organism: Homo sapiens.

- EYA3 acts on and is acted on by [catalysis] ATM, H2AX, H3-4, H4C1, KAT5, MRE11, NBN, RAD50.